MNXR155832: Extracellular Transport of Digalactosylceramidesulfate, Active Transport

Reaction: Digalactosylceramidesulfate [side 1] + H(+) [side 2] + ADP [side 2] + phosphate [side 2] = Digalactosylceramidesulfate [side 2] + ATP [side 2] + H2O [side 2]
Mass and charge balanced. Transport between compartments.
Compounds:
- Digalactosylceramidesulfate (MNXM1104623; biggM:digalsgalside_hs), C31H55NO16S*, charge -1, SMILES [*]C(=O)N[C@@H](CO[C@@H]1O[C@H](CO)[C@H](O[C@H]2O[C@H](CO)[C@H](O)[C@H](OS(=O)(=O)[O-])[C@H]2O)[C@H](O)[C@H]1O)[C@H](O)/C=C/CCCCCCCCCCCCC
- H(+) (MNXM1; mnx:PROTON), H, charge 1, SMILES [H+]
- ADP (MNXM40333; chebi:456216), C10H12N5O10P2, charge -3, SMILES NC1=NC=NC2=C1N=CN2[C@@H]1O[C@H](COP(=O)([O-])OP(=O)([O-])[O-])[C@@H](O)[C@H]1O
- phosphate (MNXM9; chebi:43474), HO4P, charge -2, SMILES [H]OP(=O)([O-])[O-]
- ATP (MNXM3; chebi:30616), C10H12N5O13P3, charge -4, SMILES NC1=NC=NC2=C1N=CN2[C@@H]1O[C@H](COP(=O)([O-])OP(=O)([O-])OP(=O)([O-])[O-])[C@@H](O)[C@H]1O
- H2O (WATER; mnx:WATER), H2O, charge 0, SMILES [H]O[H]

The same reaction in each source database:
- BiGG DIGALSGALSIDEATPte (Extracellular Transport of Digalactosylceramidesulfate, Active Transport): ADP C10H12N5O10P2 [cytosol] + H+ [cytosol] + Phosphate [cytosol] + Digalactosylceramidesulfate [extracellular] = ATP C10H12N5O13P3 [cytosol] + H2O H2O [cytosol] + Digalactosylceramidesulfate [cytosol]
